# NNC 11-1585
Type: synthetic organic

Targets:
- M1 receptor [CHRM1] (agonist, full agonist; pKi 9.9; human; PMID 11504829)
- M2 receptor [CHRM2] (agonist, full agonist; pKi 10.1; human; PMID 11504829)
- M3 receptor [CHRM3] (agonist, full agonist; pKi 8.3; human; PMID 11504829)
- M4 receptor [CHRM4] (agonist, full agonist; pKi 8.6; human; PMID 11504829)
- M5 receptor [CHRM5] (agonist, full agonist; pKi 8.3; human; PMID 11504829)